5-Oxoproline (cpd01293) in ModelSEED biochemistry

formula C5H6NO3, charge -1, mass 128.0; SMILES O=C1CC[C@@H](C(=O)[O-])N1; InChIKey ODHCTXKNWHHXJC-VKHMYHEASA-M

Synonyms: (2S)-5-oxopyrrolidine-2-carboxylate; 5-Oxo-L-proline; 5-Pyrrolidone-2-carboxylic acid; 5-oxo-L-prolate; 5-oxo-L-proline; 5-pyrrolidone-2-carboxylic acid; L-5-Pyrrolidone-2-carboxylic acid; L-5-pyrrolidone-2-carboxylic acid

KEGG C01879; MetaCyc 5-OXOPROLINE; ChEBI 58402; BiGG 5oxpro

Formed in:
- gamma-Glutamylcysteine <=> L-Cysteine + 5-Oxoproline (rxn01981, EC 2.3.2.4)
- H+ [outside] + 5-Oxoproline [outside] <=> H+ [inside] + 5-Oxoproline [inside] (rxn05694)
- (5-L-Glutamyl)-L-amino acid <=> 5-Oxoproline + L-Amino acid (rxn06472, EC 2.3.2.4)
- 5-L-Glutamyl-L-alanine => L-Alanine + 5-Oxoproline (rxn10753)
- gamma-L-Glutamyl-butirosin B => 5-Oxoproline + Butirosin B (rxn15864, EC 2.3.2.-, 4.3.2.-)
- H2O + 5-OXOPROLYL-PEPTIDE <=> 5-Oxoproline + Peptides (rxn18075, EC 3.4.19.3)
- 5-L-GLUTAMYL-L-AMINO-ACID <=> 5-Oxoproline + L-2-AMINO-ACID (rxn19757, EC 2.3.2.4)
- GSH <=> Cys-Gly + 5-Oxoproline (rxn28948, EC 4.3.2.7)
- H2O + CPD-20644 <=> 2 H+ + 5-Oxoproline + CPD-20645 (rxn40998, EC 3.4.19.6)
- L-Glutamyl 5-phosphate => Phosphate + H+ + 5-Oxoproline (rxn41871)
- 5-L-GLUTAMYL-L-AMINO-ACID <=> 5-Oxoproline + L-Amino-Acids (rxn42684, EC 4.3.2.9)
- H2O + H+ + TRF <=> 5-Oxoproline + L-histidyl-L-prolylamide (rxn46453)
- H2O + CPD-20642 <=> H+ + 5-Oxoproline + CPD-20643 (rxn46774)
- H2O + Protein-N-terminal-5-oxo-prolines <=> 5-Oxoproline + N-Terminal amino acid (rxn47211, EC 3.4.19.3)
- epsilon-(gamma-L-glutamyl)-L-lysine <=> L-Lysine + 5-Oxoproline (rxn47324, EC 4.3.2.8)
- 3-benzyl-3,6 -bis(glutathione)- 6-(hydroxymethyl)-DKP => H+ + 2 5-Oxoproline + 3-benzyl-3,6 -bis(cysteinylglycine)- 6-(hydroxymethyl)-DKP (rxn48304)
Consumed in:
- 2 H2O + ATP + 5-Oxoproline <=> ADP + Phosphate + L-Glutamate + H+ (rxn00186, EC 3.5.2.9)
- 5-Oxoproline => gamma-Glutamylcysteine (rxn28949)